References for The Toroidal Type Ion Pore-forming Thiocolchicoside (TCC) Family (TC 1.D.154)

Ashrafuzzaman, M. (2021). The Antimicrobial Peptide Gramicidin S Enhances Membrane Adsorption and Ion Pore Formation Potency of Chemotherapy Drugs in Lipid Bilayers. Membranes (Basel) 11:.
Ketenci, A., H. Basat, and S. Esmaeilzadeh. (2009). The efficacy of topical thiocolchicoside (Muscoril) in the treatment of acute cervical myofascial pain syndrome: a single-blind, randomized, prospective, phase IV clinical study. Agri 21: 95-103.